LLCFC1 (Homo sapiens): relations recorded in Comparative Toxicogenomics Database

LLCFC1 is affected by 2-palmitoylglycerol [PMID 37199045]; Resveratrol [PMID 23557933]; S-(1,2-dichlorovinyl)-L-cysteine [PMID 35811015]; benzo[a]pyrene [PMID 27901495]; folic acid [PMID 21867686].